CDC26 (Homo sapiens): relations recorded in Comparative Toxicogenomics Database
Gene-to-gene relations here were derived automatically, often by joining two papers through a shared chemical. They need not mean that one gene acts on the other.

CDC26 is affected by (-)-citrinin [PMID 30428381]; 2-methylcholine [PMID 21179406]; Aroclor 1254 [PMID 16934159]; Arsenic [PMID 25304211]; CGP 52608 [PMID 28238834]; Copper [PMID 30911355]; FR900359 [PMID 37730182]; Lactic Acid [PMID 30851411]; Resveratrol [PMID 23557933]; acrylamide [PMID 32763439]; atrazine [PMID 22378314]; bis(2-ethylhexyl) phthalate [PMID 28412506]; bisphenol A [PMID 29275510, 34947998]; butan-1-ol [PMID 29432896]; caffeine [PMID 35688186]; chelator [PMID 30911355]; cisplatin [PMID 27392435]; copper(II) sulfate [PMID 19549813]; cyclosporin A [PMID 27989131]; dicrotophos [PMID 28302478]; leflunomide [PMID 28988120]; ochratoxin A [PMID 30428381]; picoxystrobin [PMID 33512557]; zoledronic acid [PMID 28871336].
CDC26 is in a complex with RORA.